oxalate degradation II (MetaCyc pathway; reactions matched in BKMS-react)

1. formyl-CoA + oxalate = formate + oxalyl-CoA
   enzyme: formyl-CoA transferase (EC 2.8.3.16) [Escherichia coli K-12 frc]
   note: natural substrates
   ids: KEGG R07290; MetaCyc RXN0-1382; BRENDA BR48127
2. succinyl-CoA + oxalate = succinate + oxalyl-CoA
   enzyme: oxalate CoA-transferase (EC 2.8.3.2)
   note: natural substrates
   ids: KEGG R01559; MetaCyc OXALATE-COA-TRANSFERASE-RXN; BRENDA BR48128
3. oxalyl-CoA = formyl-CoA + CO2
   enzyme: oxalyl-CoA decarboxylase (EC 4.1.1.8) [Escherichia coli K-12 oxc]
   note: natural substrates
   ids: KEGG R01908; MetaCyc OXALYL-COA-DECARBOXYLASE-RXN; SABIO-RK 1962; BRENDA BR339
Gene names in square brackets are Swiss-Prot proteins with that EC number.